Complex: Mitotic spindle assembly checkpoint complex MAD2
Organism: Homo sapiens
Complex Portal accession: CPX-88
Assembly: homodimer

The Spindle Assembly complex ensures accurate chromosome segregation by delaying anaphase entry by inhibiting Cdc20, the mitotic co-activator of the anaphase-promoting complex/cyclosome (APC/C), an E3 ubiquitin ligase. Mad2 adopts two distinct conformations; when unbound, it adopts an open conformation (O-Mad2) but upon binding to Mad1, the Mad2 C‐terminal tail crosses the entire surface of the beta‐sheet and locks Mad1. Upon mitotic entry, the Mad1–C-Mad2 core complex is recruited to kinetochores. Because Mad2 can dimerise, O-Mad2 from the cytosol can then be recruited to kinetochore-bound Mad1–C-Mad2. C-Mad2 within the Mad1–C-Mad2 core complex acts as a prion-like template, catalysing the conversion of additional O-Mad2 proteins to the closed conformation and in doing so binding Cdc20.

Gene Ontology: positive regulation of mitotic cell cycle spindle assembly checkpoint (GO:0090267)

Components:
MAD2L1 (Mitotic spindle assembly checkpoint protein MAD2A, UniProt Q13257), 2 copies

PDB structures: 3gmh, 2v64
Evidence: physical interaction evidence used in manual assertion (ECO:0000353); intact:EBI-15689810